Organism: Geobacter sp. (strain M21)

Sub-pathway: L-seryl-tRNA(Sec) from L-serine and tRNA(Sec)
Step 1 of 1: Serine--tRNA ligase, gene serS (GM21_0089), UniProt C6E7Z3, EC 6.1.1.11
  tRNA(Ser) + L-serine + ATP = L-seryl-tRNA(Ser) + AMP + diphosphate + H(+) [RHEA:12292]
  tRNA(Sec) + L-serine + ATP = L-seryl-tRNA(Sec) + AMP + diphosphate + H(+) [RHEA:42580]
  Location: Cytoplasm
  Evidence for the pathway: by sequence model

Pathway: selenocysteinyl-tRNA(Sec) biosynthesis (aminoacyl-trna biosynthesis) in Geobacter sp. (strain M21).
